Source: MetaCyc pathway diagram

Processes:
1. octanoate + ATP + a [lipoyl-carrier protein]-L-lysine => diphosphate + a [lipoyl-carrier protein] N6-octanoyl-L-lysine + H+ + AMP
   catalysed by: LplA; LplJ
2. 6 H+ + 6 a reduced ferredoxin [iron-sulfur] cluster + 2 SAM + an [Fe-S] cluster scaffold protein carrying a [4Fe-4S]+2 cluster + a [lipoyl-carrier protein] N6-octanoyl-L-lysine => a [lipoyl-carrier protein] N6-dihydrolipoyl-L-lysine + 2 sulfide(2-) + 4 Fe2+ + 2 met + 6 an oxidized ferredoxin [iron-sulfur] cluster + an [Fe-S] cluster scaffold protein + 2 5'-deoxyadenosine
   catalysed by: LipA; YOR196C

The pathway described above is: lipoate biosynthesis and incorporation II

Identifier: PWY0-1275
